Compound: 4-Hydroxybenzoyl-[acp]
KEGG compound C21505
Also called: 4-Hydroxybenzoyl-[acyl-carrier protein]

Properties:
Formula: C7H5O2SR

Reactions:
4-Hydroxybenzoyl-[acp] + 8 Malonyl-CoA + 16 NADPH + 16 H+ <=> 17-(4-Hydroxyphenyl)heptadecanoyl-[acp] + 8 CO2 + 8 CoA + 16 NADP+ + 8 H2O (R11615, EC 2.3.1.261)
4-Hydroxybenzoyl-[acp] + 9 Malonyl-CoA + 18 NADPH + 18 H+ <=> 19-(4-Hydroxyphenyl)nonadecanoyl-[acp] + 9 CO2 + 9 CoA + 18 NADP+ + 9 H2O (R11616, EC 2.3.1.261)
ATP + 4-Hydroxybenzoate + Acyl-carrier protein <=> AMP + Diphosphate + 4-Hydroxybenzoyl-[acp] (R11872, EC 6.2.1.50)
4-Hydroxybenzoyl-adenylate + Acyl-carrier protein <=> AMP + 4-Hydroxybenzoyl-[acp] (R11873, EC 6.2.1.50)

Cross-references:
PubChem: 333497488
